Curated chemical-gene interactions, Comparative Toxicogenomics Database
Organism: Capra

The compound results in decreased activity of protein:
- CTSB (PMID 8406551)

Compound: Malathion (MeSH D008294)
